Organism: Escherichia coli K-12 MG1655
General function: transcription, DNA-templated
Specific function: Potential regulator protein for the acrAB genes.

Gene Ontology:
Function: drug binding; negative regulation of transcription, DNA-templated; response to drug; sequence-specific DNA binding; sequence-specific DNA binding transcription factor activity; transcription, DNA-templated

Protein: HTH-type transcriptional regulator AcrR (acrR, b0464, UniProt P0ACS9)